Mechanism schema of dA’antitumour activity
Deoxyarbutin displays antitumour activity against melanoma in vitro and in vivo through a p38-mediated mitochondria associated apoptotic pathway. Limei Ma, et al. Sci Rep. 2017;7:7197. PMC5543205, Figure 7

Mechanism schema of dA’antitumour activity. dA could significantly reduce the growth of melanoma in vitro and in vivo by targeting the mitochondria and initiating the p38 mediated mitochondria associated apoptotic signaling pathway.

Candidate Homo sapiens genes, from OCR of the figure and alias matching: MAPK14, MAPK12, MAPK13, MAPK11
